Equation: (25R)-3alpha,7alpha,12alpha-trihydroxy-5beta-cholestan-26-oate + ATP + CoA = (25R)-3alpha,7alpha,12alpha-trihydroxy-5beta-cholestan-26-oyl-CoA + AMP + diphosphate
Left side:
- (25R)-3alpha,7alpha,12alpha-trihydroxy-5beta-cholestan-26-oate [(25R)-3α,7α,12α-trihydroxy-5β-cholestan-26-oate]: CHEBI:58734; formula C27H45O5, charge -1; SMILES C[C@H](CCC[C@@H](C)[C@H]1CC[C@H]2[C@@H]3[C@H](O)C[C@@H]4C[C@H](O)CC[C@]4(C)[C@H]3C[C@H](O)[C@]12C)C(=O)[O-]
- ATP [ATP(4−)]: CHEBI:30616; formula C10H12N5O13P3, charge -4; SMILES Nc1ncnc2c1ncn2[C@@H]1O[C@H](COP(=O)([O-])OP(=O)([O-])OP(=O)([O-])[O-])[C@@H](O)[C@H]1O
- CoA [coenzyme A(4−)]: CHEBI:57287; formula C21H32N7O16P3S, charge -4; SMILES CC(C)(COP(=O)([O-])OP(=O)([O-])OC[C@H]1O[C@@H](n2cnc3c(N)ncnc32)[C@H](O)[C@@H]1OP(=O)([O-])[O-])[C@@H](O)C(=O)NCCC(=O)NCCS
Right side:
- (25R)-3alpha,7alpha,12alpha-trihydroxy-5beta-cholestan-26-oyl-CoA [(25R)-3α,7α,12α-trihydroxy-5β-cholestan-26-oyl-CoA(4−)]: CHEBI:58677; formula C48H76N7O20P3S, charge -4; SMILES C[C@H](CCC[C@@H](C)[C@H]1CC[C@H]2[C@@H]3[C@H](O)C[C@@H]4C[C@H](O)CC[C@]4(C)[C@H]3C[C@H](O)[C@]12C)C(=O)SCCNC(=O)CCNC(=O)[C@H](O)C(C)(C)COP(=O)([O-])OP(=O)([O-])OC[C@H]1O[C@@H](n2cnc3c(N)ncnc32)[C@H](O)[C@@H]1OP(=O)([O-])[O-]
- AMP [adenosine 5'-monophosphate(2−)]: CHEBI:456215; formula C10H12N5O7P, charge -2; SMILES Nc1ncnc2c1ncn2[C@@H]1O[C@H](COP(=O)([O-])[O-])[C@@H](O)[C@H]1O
- diphosphate [diphosphate(3−)]: CHEBI:33019; formula HO7P2, charge -3; SMILES O=P([O-])([O-])OP(=O)([O-])O
Reaction SMILES (left to right): [H][C@@]12C[C@H](O)CC[C@]1(C)[C@@]1([H])C[C@H](O)[C@@]3(C)[C@@]([H])(CC[C@]3([H])[C@H](C)CCC[C@@H](C)C(=O)[O-])[C@]1([H])[C@H](O)C2.NC1=NC=NC2=C1N=CN2[C@@H]1O[C@H](COP(=O)([O-])OP(=O)([O-])OP(=O)([O-])[O-])[C@@H](O)[C@H]1O.CC(C)(COP(=O)([O-])OP(=O)([O-])OC[C@H]1O[C@@H](N2C=NC3=C2N=CN=C3N)[C@H](O)[C@@H]1OP(=O)([O-])[O-])[C@@H](O)C(=O)NCCC(=O)NCCS>>[H][C@@]12C[C@H](O)CC[C@]1(C)[C@@]1([H])C[C@H](O)[C@@]3(C)[C@@]([H])(CC[C@]3([H])[C@]([H])(C)CCC[C@@H](C)C(=O)SCCNC(=O)CCNC(=O)[C@H](O)C(C)(C)COP(=O)([O-])OP(=O)([O-])OC[C@H]3O[C@@H](N4C=NC5=C4N=CN=C5N)[C@H](O)[C@@H]3OP(=O)([O-])[O-])[C@]1([H])[C@H](O)C2.NC1=NC=NC2=C1N=CN2[C@@H]1O[C@H](COP(=O)([O-])[O-])[C@@H](O)[C@H]1O.O=P([O-])([O-])OP(=O)([O-])O
Status: approved, chemically balanced.
Specific form of: a carboxylate + ATP + CoA = an acyl-CoA + AMP + diphosphate (RHEA:24336)

Enzymes curated in Swiss-Prot (6 proteins, 3 organisms):
- Homo sapiens (Human): SLC27A2 (O14975; physiological direction left-to-right; experimental; PMID:11980911); SLC27A5 (Q9Y2P5; physiological direction left-to-right; experimental; PMID:11980911)
- Mus musculus (Mouse): Slc27a2 (O35488; physiological direction left-to-right; by similarity); Slc27a5 (Q4LDG0; physiological direction left-to-right; by similarity)
- Rattus norvegicus (Rat): Slc27a2 (P97524; physiological direction left-to-right; by similarity); Slc27a5 (Q9ES38; physiological direction left-to-right; by similarity)

Literature: PMID:12454267, PMID:11980911, PMID:7818501

Enzyme classification: EC 6.2.1.7, cholate--CoA ligase
Gene Ontology function: GO:0047747 cholate-CoA ligase activity
Cross-references: MetaCyc 6.2.1.29-RXN; KEGG R04580
Rhea entry RHEA:22976.
